MNXR105305: Oxalosuccinate carboxy-lyase (2-oxoglutarate-forming)

Reaction: (S)-oxalosuccinate (MNXM1093495) + H(+) (MNXM1) = 2-oxoglutarate (MNXM1368744) + CO2 (MNXM13)
Mass and charge balanced.
EC numbers: 1.1.1.42 (isocitrate dehydrogenase (NADP(+))); 4.1.1.-

The same reaction in each source database:
- BiGG OSUCCL (Oxalosuccinate carboxy-lyase (2-oxoglutarate-forming)): 2-Oxoglutarate + CO2 CO2 = H+ + Oxalosuccinate
- BiGG r0082 (Oxalosuccinate:NADP+ oxidoreductase (decarboxylating) Citrate cycle (TCA cycle)): 2-Oxoglutarate + CO2 CO2 = H+ + Oxalatosuccinate(3-)
- BiGG r0083 (Oxalosuccinate:NADP+ oxidoreductase (decarboxylating) Citrate cycle (TCA cycle)): 2-Oxoglutarate + CO2 CO2 = H+ + Oxalatosuccinate(3-)
- BiGG r0084 (Oxalosuccinate:NADP+ oxidoreductase (decarboxylating) Citrate cycle (TCA cycle)): 2-Oxoglutarate + CO2 CO2 = H+ + Oxalatosuccinate(3-)
- KEGG R00268 (oxalosuccinate carboxy-lyase (2-oxoglutarate-forming)): Oxalosuccinate <=> 2-Oxoglutarate + CO2
- MetaCyc RXN-8642 (IDH (ambiguous); IDP; IDP1; IDP2; IDP3; NADP isocitric dehydrogenase; NADP+-ICDH; NADP+-IDH; NADP+-linked isocitrate dehydrogenase; NADP-dependent isocitric dehydrogenase; NADP-linked isocitrate dehydrogenase; NADP-specific isocitrate dehydrogenase; dual-cofactor-specific isocitrate dehydrogenase; isocitrate (NADP) dehydrogenase; isocitrate (nicotinamide adenine dinucleotide phosphate) dehydrogenase; isocitrate dehydrogenase (NADP-dependent); isocitrate:NADP+ oxidoreductase (decarboxylating); oxalsuccinic decarboxylase; triphosphopyridine nucleotide-linked isocitrate dehydrogenase-oxalosuccinate carboxylase): oxalosuccinate + H+ <=> 2-oxoglutarate + CO2
- Rhea 19381: (S)-oxalosuccinate + H(+) = 2-oxoglutarate + CO2
- SABIO-RK 241: Oxalosuccinate = CO2 + 2-Oxoglutarate
- ModelSEED rxn00199 (oxalosuccinate carboxy-lyase (2-oxoglutarate-forming); IDH (ambiguous); IDP; IDP1; IDP2; IDP3; Isocitrate dehydrogenase [NADP]; Isocitrate dehydrogenase [NADP],; NADP isocitric dehydrogenase; NADP+-ICDH; NADP+-IDH; NADP+-linked isocitrate dehydrogenase; NADP-dependent isocitrate dehydrogenase; NADP-dependent isocitric dehydrogenase; NADP-linked isocitrate dehydrogenase; NADP-specific isocitrate dehydrogenase; R00268; dual-cofactor-specific isocitrate dehydrogenase; isocitrate (NADP) dehydrogenase; isocitrate (nicotinamide adenine dinucleotide phosphate) dehydrogenase; isocitrate dehydrogenase (NADP-dependent); isocitrate:NADP+ oxidoreductase (decarboxylating); oxalosuccinate decarboxylase; oxalsuccinic decarboxylase; triphosphopyridine nucleotide-linked isocitrate dehydrogenase-oxalosuccinate carboxylase): H+ + Oxalosuccinate = CO2 + 2-Oxoglutarate
- ModelSEED rxn25050 (IDP1; IDH (ambiguous); IDP; IDP2; IDP3; Isocitrate dehydrogenase [NADP]; Isocitrate dehydrogenase [NADP],; NADP isocitric dehydrogenase; NADP+-ICDH; NADP+-IDH; NADP+-linked isocitrate dehydrogenase; NADP-dependent isocitrate dehydrogenase; NADP-dependent isocitric dehydrogenase; NADP-linked isocitrate dehydrogenase; NADP-specific isocitrate dehydrogenase; RXN-8642.m; dual-cofactor-specific isocitrate dehydrogenase; isocitrate (NADP) dehydrogenase; isocitrate (nicotinamide adenine dinucleotide phosphate) dehydrogenase; isocitrate dehydrogenase (NADP-dependent); isocitrate:NADP+ oxidoreductase (decarboxylating); oxalosuccinate carboxy-lyase (2-oxoglutarate-forming); oxalosuccinate decarboxylase; oxalsuccinic decarboxylase; triphosphopyridine nucleotide-linked isocitrate dehydrogenase-oxalosuccinate carboxylase): H+ + Oxalosuccinate = CO2 + 2-Oxoglutarate
- ModelSEED rxn25051 (IDP1; IDH (ambiguous); IDP; IDP2; IDP3; Isocitrate dehydrogenase [NADP]; Isocitrate dehydrogenase [NADP],; NADP isocitric dehydrogenase; NADP+-ICDH; NADP+-IDH; NADP+-linked isocitrate dehydrogenase; NADP-dependent isocitrate dehydrogenase; NADP-dependent isocitric dehydrogenase; NADP-linked isocitrate dehydrogenase; NADP-specific isocitrate dehydrogenase; RXN-8642.x; dual-cofactor-specific isocitrate dehydrogenase; isocitrate (NADP) dehydrogenase; isocitrate (nicotinamide adenine dinucleotide phosphate) dehydrogenase; isocitrate dehydrogenase (NADP-dependent); isocitrate:NADP+ oxidoreductase (decarboxylating); oxalosuccinate carboxy-lyase (2-oxoglutarate-forming); oxalosuccinate decarboxylase; oxalsuccinic decarboxylase; triphosphopyridine nucleotide-linked isocitrate dehydrogenase-oxalosuccinate carboxylase): H+ + Oxalosuccinate = CO2 + 2-Oxoglutarate
- VMH r0082: h + oxalatosuccinate(3-) => 2-Oxoglutarate + Carbon dioxide
- VMH r0083: h + oxalatosuccinate(3-) => 2-Oxoglutarate + Carbon dioxide
- VMH r0084: h + oxalatosuccinate(3-) => 2-Oxoglutarate + Carbon dioxide
